chromatin assembly complex
Organism: Saccharomyces cerevisiae S288C
Source: CYC2008 curated catalogue

Subunits:
- CAC2
- MSI1
- RLF2

Method: Co-purification
References: PMID 9030687